L-histidine biosynthesis in Saccharolobus islandicus (strain L.S.2.15 / Lassen #1) (Sulfolobus islandicus)

Class: Amino-acid biosynthesis

Sub-pathway: L-histidine from 5-phospho-alpha-D-ribose 1-diphosphate
Step 2 of 9: Phosphoribosyl-ATP pyrophosphatase, gene hisE (LS215_1642), UniProt C3MQI3, EC 3.6.1.31
  1-(5-phospho-beta-D-ribosyl)-ATP + H2O = 1-(5-phospho-beta-D-ribosyl)-5'-AMP + diphosphate + H(+) [RHEA:22828]
  Location: Cytoplasm
  Evidence for the pathway: by sequence model
Step 6 of 9: Imidazoleglycerol-phosphate dehydratase, gene hisB (LS215_1645), UniProt C3MQI6, EC 4.2.1.19
  D-erythro-1-(imidazol-4-yl)glycerol 3-phosphate = 3-(imidazol-4-yl)-2-oxopropyl phosphate + H2O [RHEA:11040]
  Location: Cytoplasm
  Evidence for the pathway: by sequence model
